Autophagy–Lysosomal Pathway in Neurodegeneration: A TFEB Perspective
The Autophagy–Lysosomal Pathway in Neurodegeneration: A TFEB Perspective. Heidi Martini-Stoica, et al. Trends Neurosci. ;39(4):221-234. PMC4928589, F2

mTORC1 is composed of mTOR, regulatory associated protein of mTOR (Raptor), G protein β-subunit-like protein (GβL), proline-rich Akt substrate of 40 kDa (PRAS40), and DEP domain-containing mTOR-interacting protein (Deptor). PRAS40 is phosphorylated (P) by Akt and dissociates from Raptor to activate mTORC1. Activated mTORC1 (in nutrient-rich conditions or in response to growth factors, etc.) phosphorylates ULK1 to inhibit its role in autophagosome formation. AMPK, however, phosphorylates ULK1 at different sites to activate autophagy. mTORC2 is composed of mTOR, rapamycin-insensitive companion of mTOR (Rictor), GβL, stress-activated protein kinase-interacting protein (SIN) 1, and protein observed with Rictor (PROTOR). mTORC2 can also participate in autophagy regulation through the FOXO3 pathway. mTORC2 phosphorylates Akt, followed by Akt phosphorylation of FOXO3. Phosphorylated FOXO3 binds to 14-3-3 protein, which retains it in the cytoplasm, preventing activation of autophagy gene transcription.

Automatic matches of the figure's words to Homo sapiens gene names (unchecked): DEPTOR, MTOR, FOXO3, RICTOR, ULK1
